Organism: Homo sapiens

Ligands in cell-cell communication lists:
1. NECTIN3 (Nectin-3): listed by CellCall (via LIANA), CellChatDB (via LIANA), CellChatDB v2, Cellinker (via LIANA), ConnectomeDB2025, LIANA consensus, NicheNet v1, NicheNet v2; NECTIN signalling; cell-cell contact; PMID 23027581, 11544254, 12011057
2. CD96 (T-cell surface protein tactile): listed by CellChatDB (via LIANA), CellChatDB v2, CellPhoneDB v5, ConnectomeDB2025, LIANA consensus, NicheNet v2, connectomeDB2020; CD96 signalling; cell-cell contact; receptor-receptor; plasma membrane ligand; PMID 17971293, 24658051, 30759143
3. CADM3 (Cell adhesion molecule 3): listed by ConnectomeDB2025, ICELLNET v2, LIANA consensus, NicheNet v2, connectomeDB2020; plasma membrane ligand; inferred from the human pair; PMID 15741237
4. AFDN (Afadin): listed by CellTalkDB, Cellinker (via LIANA), OmniPath ligrecextra, connectomeDB2020; plasma membrane ligand; PMID 10225955, 10617658, 15811349, 11544254
5. [this receptor] (Nectin-1): listed by ConnectomeDB2025, NicheNet v1, NicheNet v2, connectomeDB2020; plasma membrane; secreted ligand; PMID 11544254, 12011057
6. NECTIN4 (Nectin-4): listed by CellCall (via LIANA), ConnectomeDB2025, NicheNet v2; most lists have ligand and receptor the other way round; PMID 11544254, 12011057
7. MLLT4: listed by LRdb; PMID 10225955
8. PVR (Poliovirus receptor): listed by NicheNet v1; predicted

Receptor: NECTIN1
Protein name: Nectin-1